Protein: Igf1r (insulin-like growth factor I receptor)
Species: Mus musculus
Database: PhosphoSitePlus regulatory sites
Protein type: EC 2.7.10.1; KINASE; Kinase, protein; Membrane protein, integral; Protein kinase, TK; Protein kinase, tyrosine (receptor)
UniProt: Q60751

Modified sites with a known effect (3):
- Y1163 phosphorylation: FGMTRDIyETDYYRK | domain PK_Tyr_Ser-Thr | function: intracellular localization; enzymatic activity, induced | process: cell cycle regulation; cell growth, induced; cell differentiation, induced; cell motility, altered | PMID 18515860; 23954591; 34158399; 8940173
- Y1167 phosphorylation: RDIYETDyYRKGGKG | domain PK_Tyr_Ser-Thr | function: intracellular localization; enzymatic activity, induced | process: cell cycle regulation; cell growth, induced; cell differentiation, induced; cell motility, altered; signaling pathway regulation | PMID 18515860; 19138937; 23954591; 35320720; 8940173
- Y1168 phosphorylation: DIYETDYyRKGGKGL | domain PK_Tyr_Ser-Thr | function: intracellular localization; enzymatic activity, induced | process: cell cycle regulation; cell growth, induced; cell differentiation, induced | PMID 23954591; 35320720; 8940173
